iEC1356_Bl21DE3: Histidine metabolism
Organism: Escherichia coli BL21(DE3)
10 reactions and 9 genes.
The model file names no subsystems; reactions are grouped by the subsystem or pathway that their identifiers have in BiGG, VMH, KEGG or MetaCyc, so a group may be only a fragment of its pathway.

reaction | equation | compartment | EC | gene rule | PMID
PRPPS: Phosphoribosylpyrophosphate synthetase | ATP + Alpha-D-Ribose 5-phosphate <=> AMP + H+ + 5-Phospho-alpha-D-ribose 1-diphosphate | cytosol | 2.7.6.1 | ECD_RS06310 | -
ATPPRT: ATP phosphoribosyltransferase | ATP + 5-Phospho-alpha-D-ribose 1-diphosphate => Diphosphate + 1-(5-Phosphoribosyl)-ATP | cytosol | 2.4.2.17 | ECD_RS10135 | -
PRATPP: Phosphoribosyl-ATP pyrophosphatase | H2O + 1-(5-Phosphoribosyl)-ATP => H+ + Diphosphate + 1-(5-Phosphoribosyl)-AMP | cytosol | 3.6.1.31 | ECD_RS10170 | -
PRAMPC: Phosphoribosyl-AMP cyclohydrolase | H2O + 1-(5-Phosphoribosyl)-AMP => 1-(5-Phosphoribosyl)-5-[(5-phosphoribosylamino)methylideneamino]imidazole-4-carboxamide | cytosol | 3.5.4.19 | ECD_RS10170 | -
PRMICI: 1-(5-phosphoribosyl)-5-[(5-phosphoribosylamino)methylideneamino)imidazole-4-carboxamide isomerase | 1-(5-Phosphoribosyl)-5-[(5-phosphoribosylamino)methylideneamino]imidazole-4-carboxamide <=> 5-[(5-phospho-1-deoxyribulos-1-ylamino)methylideneamino]-1-(5-phosphoribosyl)imidazole-4-carboxamide | cytosol | 5.3.1.16 | ECD_RS10160 | -
IG3PS: Imidazole-glycerol-3-phosphate synthase | L-Glutamine + 5-[(5-phospho-1-deoxyribulos-1-ylamino)methylideneamino]-1-(5-phosphoribosyl)imidazole-4-carboxamide => 5-Amino-1-(5-Phospho-D-ribosyl)imidazole-4-carboxamide + D-erythro-1-(Imidazol-4-yl)glycerol 3-phosphate + L-Glutamate + H+ | cytosol | 4.1.3.-, 2.4.2.- | ECD_RS10155 and ECD_RS10165 | -
IGPDH: Imidazoleglycerol-phosphate dehydratase | D-erythro-1-(Imidazol-4-yl)glycerol 3-phosphate => H2O + 3-(Imidazol-4-yl)-2-oxopropyl phosphate | cytosol | 4.2.1.19 | ECD_RS10150 | -
HSTPT: Histidinol-phosphate transaminase | L-Glutamate + 3-(Imidazol-4-yl)-2-oxopropyl phosphate => 2-Oxoglutarate + L-Histidinol phosphate | cytosol | 2.6.1.9 | ECD_RS10145 | -
HISTP: Histidinol-phosphatase | H2O + L-Histidinol phosphate => L-Histidinol + Phosphate | cytosol | 3.1.3.15 | ECD_RS10150 | -
HISTD: Histidinol dehydrogenase | H2O + L-Histidinol + 2 NAD+ => 3 H+ + L-Histidine + 2 NADH | cytosol | 1.1.1.23 | ECD_RS10140 | -

Genes: ECD_RS10135, ECD_RS10140, ECD_RS10150, ECD_RS10145, ECD_RS10155, ECD_RS10165, ECD_RS10170, ECD_RS10160, ECD_RS06310